kcnj13 (ZFIN:ZDB-GENE-070129-1)
GO-CAM causal activity model. Organism: Danio rerio.

Annotated activities:
- kcnj13 acts causally upstream of or within pigmentation [mutant phenotype: PMID 17121467]
- kcnj13 acts causally upstream of or within pigment granule aggregation in cell center [mutant phenotype: PMID 17121467]
- kcnj13 acts causally upstream of or within pigment granule dispersal [mutant phenotype: PMID 17121467]
- kcnj13 acts causally upstream of or within melanocyte migration [mutant phenotype: PMID 24173565]
- kcnj13 acts causally upstream of or within melanocyte differentiation [mutant phenotype: PMID 24173565]